Pathway: CROHN_IEC (part 3 of 4)
Organism: Homo sapiens
SIGNOR pathway: SIGNOR-CROHN_IEC

Causal relations, from stimulus to outcome:
NfKb-p65/p50 (complex) increases the expression of CCL2 by transcriptional regulation (indirect).
  Evidence (PMID 20219869; Homo sapiens, skeletal muscle): Once in the nucleus, NF-kB can induce the transcription of iNOS, TNF-alpha, and IL-1, which may then promote further NF-kB activation, as well as elevate the expression of other inflammatory mediators such as CCL2 and IL-6.

NfKb-p65/p50 (complex) increases the expression of BIRC3 by transcriptional regulation (indirect).
  Evidence (PMID 9916987; Homo sapiens): The iaps have been shown to be induced by nf-kappab or v-rel in multiple cell lines and conversely, hiap1 and hiap2 have been shown to activate nf-kappab possibly forming a positive feed-back loop.

NfKb-p65/p50 (complex) up-regulates Proliferation (phenotype) (indirect).
  Evidence (PMID 22021368; Homo sapiens): In normal hematopoiesis, AML1 suppresses NF-κB signaling and thus may contribute to inhibition of excessive proliferation of hematopoietic cells.
  Evidence (PMID 11359934; Homo sapiens): The nuclear factor-kappaB (NF-kappaB) family of transcription factors has been shown to regulate proliferation in several cell types.

NfKb-p65/p50 (complex) increases the expression of IL1B by transcriptional regulation (indirect).
  Evidence (PMID 20219869; Homo sapiens, skeletal muscle): Once in the nucleus, NF-kB can induce the transcription of iNOS, TNF-alpha, and IL-1, which may then promote further NF-kB activation, as well as elevate the expression of other inflammatory mediators such as CCL2 and IL-6.

NfKb-p65/p50 (complex) increases the expression of miR-155 (microRNA) by transcriptional regulation (indirect).
  Evidence (PMID 18619954; Mus musculus): We found that directed expression of MRFs in the neural tube of chicken embryos induced ectopic expression of miR-1 and miR-206. Conversely, the lack of Myf5 but not of MyoD resulted in a loss of miR-1 and miR-206 expression.

NfKb-p65/p50 (complex) down-regulates Apoptosis (phenotype) (indirect).
  Evidence (PMID 22021368; Homo sapiens): Once genetic mutation of AML1 occurs in hematopoietic cells, aberrant activation of NF-κB signaling exerts antiapoptotic and proliferation-promoting effects via activation of BCL-XL or JUNB.

NfKb-p65/p50 (complex) up-regulates the quantity of IL1B by transcriptional regulation.
  Evidence (PMID 8021507; Homo sapiens, U-937 cell): In these studies, we show that NF-kappa B induces transcription from the human pro-IL-1 beta (IL-1 beta) gene.

NfKb-p65/p50 (complex) increases the expression of TNF by transcriptional regulation (indirect).
  Evidence (PMID 20219869; Homo sapiens, skeletal muscle): Once in the nucleus, NF-kB can induce the transcription of iNOS, TNF-alpha, and IL-1, which may then promote further NF-kB activation, as well as elevate the expression of other inflammatory mediators such as CCL2 and IL-6.

NfKb-p65/p50 (complex) up-regulates CCL2 by transcriptional regulation (indirect).
  Evidence (PMID 20086235; Homo sapiens, macrophage): Both NF-κBs bind to a conserved DNA motif (80) that is found in numerous IL-1–responsive genes, in particular the ones encoding IκBα (81), IL-6 (82), IL-8 (18, 83,84), monocyte chemoattractant protein 1 (MCP1) (28), and cyclooxygenase 2 (COX2)

JNK (protein family: MAPK8, MAPK9, MAPK10) up-regulates the activity of JUN by phosphorylation at Ser63 (KNSDLLTsPDVGLLK), Ser73 (VGLLKLAsPELERLI).
  Evidence (PMID 21561061; Homo sapiens, HuH-7 cell): 3b Induces Phosphorylation of c-Jun (Ser-63) throughActivation of the JNK Pathway.  An enhanced phosphorylation of JNK and MEK4 was observed in cells expressing 3b ascompared to control cells expressing GFP
  Evidence (PMID 9405416; Homo sapiens; Phosphorylation of c-Jun on Ser73 by JNK is sufficient to protect c-Jun from ubiquitination.): Phosphorylation by activated jnk protects c-jun from ubiquitination.
  Evidence (PMID 17158707; Homo sapiens): The JNK-mediated phosphorylation of both Ser63 and Ser73 within the transactivation domain of c-Jun (Table _(Table1)1) potentiates its transcriptional activity
  Evidence (PMID 12040039; Homo sapiens, neuron): Stress in primary cultured cns neurons induces phosphorylation of c-jun serines 63 and 73 and increased c-jun protein. Thus, neuronal stress selectively activates JNK2/3 in the presence of mechanisms maintaining constitutive JNK1 activity, and this JNK2/3 activity selectively targets c-Jun, which is isolated from constitutive JNK1 activity.
  Evidence (PMID 12040039; Homo sapiens, neuron): Stress in primary cultured cns neurons induces phosphorylation of c-jun serines 63 and 73 and increased c-jun protein. Jnk2/3 activity selectively targets c-jun.

JNK (protein family) up-regulates FOXO (protein family) by phosphorylation at Thr227 (PAPPEGAtPTSPVGH), Thr451 (PIPKALGtPVLTPPT), Thr455 (ALGTPVLtPPTEAAS), Ser230 (PEGATPTsPVGHFAK).
  Evidence (PMID 20959475; Homo sapiens, melanoma cell, skin): Braf(v600e) signaling through mitogen-activated protein kinase/extracellular signal-regulated kinase kinase resulted in increased reactive oxygen species levels and c-jun nh(2) terminal kinase-mediated activation of foxo4 via its phosphorylation on thr(223), ser(226), thr(447), and thr(451).

JNK (protein family) up-regulates the activity of SMAD3 by phosphorylation.
  Evidence (PMID 10601313; Homo sapiens, Mv1Lu cell): JNK-mediated phosphorylation of Smad3 outside the -SSXS motif enhances Smad3 nuclear translocation and potentiates transcriptional activation independent of Smad3 phosphorylation by T_RI.

JNK (protein family) up-regulates TP53 by phosphorylation.
  Evidence (PMID 14699954; Homo sapiens; inferred from 70% family members): The targets of jnk include the transcription factors p53. P75ntr-mediated apoptosis was shown to be dependent of p53

JNK (protein family) up-regulates Apoptosis (phenotype) (indirect).
  Evidence (PMID 18931691; Homo sapiens): JNKs activate apoptotic signaling by the upregulation pro-apoptotic genes via the transactivation of specific transcription factors or by directly modulating the activities of mitochondrial pro- and anti-apoptotic proteins through distinct phosphorylation events.

p38 (protein family: MAPK13, MAPK12, MAPK11, MAPK14) up-regulates TP53 by phosphorylation.
  Evidence (PMID 17254968; Homo sapiens, skin cancer cell; inferred from 70% family members): We show that prak activates p53 by direct phosphorylation.

FOXO (protein family: FOXO6, FOXO3, FOXO4, FOXO1) down-regulates Proliferation (phenotype) (indirect).
  Evidence (PMID 14976264; Homo sapiens, HEK-293 cell): Sirt1 increased foxo3's ability to induce cell cycle arrest and resistance to oxidative stress

FOXO (protein family) up-regulates Apoptosis (phenotype) (indirect).
  Evidence (PMID 14976264; Homo sapiens, HEK-293 cell): Sirt1 inhibited foxo3's ability to induce cell death.

MAP2K7 (Dual specificity mitogen-activated protein kinase kinase 7) up-regulates the activity of JNK (protein family) by phosphorylation.
  Evidence (PMID 11062067; Homo sapiens): Here we report that MKK4 shows a striking preference for the tyrosine residue (Tyr-185), and MKK7 a striking preference for the threonine residue (Thr-183) in three SAPK1/JNK1 isoforms tested (JNK1 alpha 1, JNK2 alpha 2 and JNK3 alpha 1).

MAP2K7 up-regulates MAPK8 by phosphorylation at Tyr185 (TSFMMTPyVVTRYYR), Thr183 (AGTSFMMtPYVVTRY).
  Evidence (PMID 9312068; Homo sapiens): Jnk is activated by jnk-activating kinase 1 (jnkk1), a dual specificity protein kinase that phosphorylates jnk on threonine 183 and tyrosine 185 residues.
  Evidence (PMID 11062067; Homo sapiens): Jnk full activation requires the phosphorylation of a threonine and a tyrosine residue in a thr-pro-tyr motif, which can be catalysed by the protein kinases mitogen-activated protein kinase kinase (mkk)4 and mkk7. Mkk7 shows a striking preference for the threonine residue (thr-183).

IKBKB down-regulates FOXO (protein family) by phosphorylation at Ser644 (GLDFNFDsLISTQNV).
  Evidence (PMID 19188143; Homo sapiens, breast cancer cell, prostate gland cancer cell, leukemia cell, glioblastoma cell): Ikkbeta phosphorylates foxo3a at ser644. Ikappab kinase (ikk) physically interacts with, phosphorylates, and inhibits foxo3a independent of akt and causes proteolysis of foxo3a via the ub-dependent proteasome pathway
  Evidence (PMID 15084260; Homo sapiens, breast cancer cell): Ikkbeta phosphorylates foxo3a at ser644. Ikappab kinase (ikk) physically interacts with, phosphorylates, and inhibits foxo3a independent of akt and causes proteolysis of foxo3a via the ub-dependent proteasome pathway

IKBKB acts, with unknown effect, on NfKb-p65/p50 (complex) by phosphorylation.
  Evidence (PMID 15489227; Homo sapiens): Chromatographic fractionation of cell extracts allowed the identification of two distinct enzymatic activities phosphorylating ser-536. Peak 1 represents an unknown kinase, whereas peak 2 contained ikkalpha, ikkbeta, ikkepsilon, and tbk1. collectively, our results provide evidence for at least five kinases that converge on ser-536 of p65 and a novel function for this phosphorylation site in the recruitment of components of the basal transcriptional machinery to the interleukin-8 promoter.
  Evidence (PMID 16046471; Homo sapiens): Rela is phosphorylated at ser536 by ikkbeta, ikkalfa, ikkepsilon, nf-kb activating kinase (nak, also known as tank-binding kinase-1 tbk1) and rsk1 (also known as p90 ribosomal protein s6 kinase (p90s6k) .we now present evidence that suggests that the upstream kinase ikkbeta plays an important role in tax-induced p53 inhibition through phosphorylation of p65/rela at ser-536. .Ikkbeta Plays an important role in tax-induced p53 inhibition through phosphorylation of p65/rela at ser-536. .

IKBKB down-regulates the activity of IKBKG by phosphorylation at Ser85 (ELLHFQAsQREEKEF), Ser68 (LRDAIRQsNQILRER); acting in IKK-complex; target in IKK-complex.
  Evidence (PMID 17977820; Homo sapiens): In this study we analyze the ikkbeta-mediated phosphorylation of the ikk-binding domain of nemo. In vitro, ikkbeta phosphorylates three serine residues in the domain of nemo at positions 43, 68, and 85. However, mutational analysis revealed that only the phosphorylation of serine 68 in the center of the ikk-binding domain plays an essential role for the formation and the function of the ikk complex. Thus, ser(68) phosphorylation attenuates the amino-terminal dimerization of nemo as well as the ikkbeta-nemo interaction. I

IKBKB acts, with unknown effect, on IKBKG by phosphorylation at Ser31 (QDVLGEEsPLGKPAM), Ser43 (PAMLHLPsEQGAPET), Ser376 (PPAPAYLsSPLALPS); acting in IKK-complex; target in IKK-complex.
  Evidence (PMID 12657630; Homo sapiens): IKKbeta phosphorylates human IKKgamma at Ser-31, Ser-43, and Ser-376. IKKβ mediates IKKγ phosphorylation under physiologic signaling conditions. IKKγ is chronically phosphorylated in cells expressing the HTLV1 Tax oncoprotein, which interfaces directly with the IκB kinase complex.both Tax and TNF induce phosphorylation of human IKKγ at Ser-31, Ser-43, and Ser-376.
  Evidence (PMID 12657630; Homo sapiens): IKKbeta phosphorylates human IKKgamma at Ser-31, Ser-43, and Ser-376 Thus far, we have no compelling evidence that inducible phosphorylation of these IKKgamma domains is important for their assigned functions.
  Evidence (PMID 17977820; Homo sapiens): In this study we analyze the ikkbeta-mediated phosphorylation of the ikk-binding domain of nemo. In vitro, ikkbeta phosphorylates three serine residues in the domain of nemo at positions 43, 68, and 85. However, mutational analysis revealed that only the phosphorylation of serine 68 in the center of the ikk-binding domain plays an essential role for the formation and the function of the ikk complex. Thus, ser(68) phosphorylation attenuates the amino-terminal dimerization of nemo as well as the ikkbeta-nemo interaction.

IKBKB down-regulates NfKb-p65/p50 (complex) by phosphorylation.
  Evidence (PMID 11158290; Homo sapiens): Ikkbeta phosphorylates p105 resulting in its degradation, which releases tpl2 resulting in activation of the pro-proliferative map kinase- pathway.
  Evidence (PMID 10469655; Homo sapiens): Ikkbeta phosphorylates p105 resulting in its degradation, which releases tpl2 resulting in activation of the pro-proliferative map kinase- pathway.

IKBKB up-regulates the activity of TP53 by phosphorylation at Ser392 (FKTEGPDsD).
  Evidence (PMID 30478303; Homo sapiens): Here , we show that IKKbeta modulates the activity of p53 in response to glutamine depletion to promote cancer cell adaptation . Taken together, these results indicate that IKKβ phosphorylates p53 on Ser392 as an early response to glutamine deprivation and possibly later facilitates its phosphorylation at Ser15 and transcriptional activity.

IKBKB down-regulates the activity of IKBKB by phosphorylation at Ser695 (MSQPSTAsNSLPEPA), Ser682 (SMNASRLsQPGQLMS), Ser705 (LPEPAKKsEELVAEA), Ser679 (SPDSMNAsRLSQPGQ), Ser697 (QPSTASNsLPEPAKK), Ser740 (SFTALDWsWLQTEEE), Ser692 (GQLMSQPsTASNSLP), Ser670 (SKVRGPVsGSPDSMN), Ser689 (SQPGQLMsQPSTASN), Ser672 (VRGPVSGsPDSMNAS), Ser675 (PVSGSPDsMNASRLS), Ser756 (HSCLEQAs), Ser750 (QTEEEEHsCLEQAS), Ser733 (TVREQDQsFTALDWS); acting in IKK-complex; target in IKK-complex.
  Evidence (PMID 10195894; Homo sapiens): Once activated, IKKbeta autophosphorylated at a carboxyl-terminal serine cluster. Such phosphorylation decreased IKK activity and may prevent prolonged activation of the inflammatory response.
  Evidence (PMID 10195894; Homo sapiens): Once activated, ikkbeta autophosphorylated at a carboxyl-terminal serine cluster. Such phosphorylation decreased ikk activity and may prevent prolonged activation of the inflammatory response

IKBKB destabilizes NFKB1 by phosphorylation at Ser923 (DELRDSDsVCDSGVE), Ser932 (CDSGVETsFRKLSFT), Ser927 (DSDSVCDsGVETSFR); target in NfKb-p65/p50.
  Evidence (PMID 10469655; Homo sapiens, fibrosarcoma cell): Ikkbeta phosphorylates p105 resulting in its degradation, which releases tpl2 resulting in activation of the pro-proliferative map kinase- pathway.

IKBKB down-regulates the activity of NFKB1 by phosphorylation at Ser927 (DSDSVCDsGVETSFR), Ser932 (CDSGVETsFRKLSFT), Ser923 (DELRDSDsVCDSGVE); target in NfKb-p65/p50.
  Evidence (PMID 11158290; Homo sapiens, HEK-293 cell): Ikkbeta phosphorylates p105 resulting in its degradation, which releases tpl2 resulting in activation of the pro-proliferative map kinase- pathway.

IKBKB down-regulates the activity of NFKBIA by phosphorylation; acting in IKK-complex.
  Evidence (PMID 21232017; Mus musculus, MEF cell, macrophage): Tak1 become activated and then phosphorilates and activates ikk2 which in turn now phosphorylates ikba, marking it for k48-ubiquitination and proteasomal degradation

IKBKB destabilizes NFKBIA by phosphorylation at Ser32 (LLDDRHDsGLDSMKD), Ser36 (RHDSGLDsMKDEEYE).
  Evidence (PMID 11815618): Nuclear factor-kappaB activation depends on phosphorylation and degradation of its inhibitor protein, IkapapB. The phosphorylation of I_Balpha on Ser32 and Ser36 is initiated by an IkapapB kinase (IKK) complex that includes a catalytic heterodimer composed of I_B kinase 1 (IKK-1) and IkapapB kinase 2 (IKK-2) as well as a regulatory adaptor subunit, NF-kappaB essential modulator.

TLR2 (Toll-like receptor 2) up-regulates the activity of TICAM2 by binding.
  Evidence (PMID 22664090; Mus musculus): To initiate the innate immune response, Toll-like receptors (TLRs) associate with cytoplasmic adaptor proteins through TIR (Toll/interleukin-1 receptor) domain interactions. The four principal signaling adaptor proteins include MyD88, MAL, TRIF and TRAM, and the fifth protein SARM, involved in negative regulation of TLR pathways, is usually considered a part of the TIR domain-containing adaptor protein group

TLR2 up-regulates the activity of TICAM1 by binding.
  Evidence (PMID 22664090; Mus musculus): To initiate the innate immune response, Toll-like receptors (TLRs) associate with cytoplasmic adaptor proteins through TIR (Toll/interleukin-1 receptor) domain interactions. The four principal signaling adaptor proteins include MyD88, MAL, TRIF and TRAM, and the fifth protein SARM, involved in negative regulation of TLR pathways, is usually considered a part of the TIR domain-containing adaptor protein group

TLR2 down-regulates the activity of NfKb-p65/p50 (complex) (indirect).
  Evidence (PMID 19185596; Homo sapiens, peripheral blood mononuclear cell): S protein is a ligand for human TLR2. S protein utilizes toll-like receptor 2(TLR 2) to increase IL-8 production.Our results show that SARS S protein in a soluble form increased IL-8 production through hTLR2 ligand interaction. we have provided evidence that S protein induces IL-8 in PBMC in vitro and in THP-1 cells. The ability of S protein to increase IL-8 mRNA was mediated by activation of NF-κB possibly via TLR2 ligand and could be inhibited by the NF-κB inhibitor TPCK. The ability to detect elevated NF-κB transcription factor activity in the nucleus in response to S protein suggests that this most likely occurs by the mechanism of induction. Moreover increased secretion of IL-8 and IL-6 cytokines indicated that levels of proinflammatory mediators could be enhanced by S protein interaction with monocyte macrophages and could stimulate NK, neutrophil and monocyte migration to the site of infection.

TLR2 up-regulates the activity of MYD88 by binding.
  Evidence (PMID 22664090; Mus musculus): To initiate the innate immune response, Toll-like receptors (TLRs) associate with cytoplasmic adaptor proteins through TIR (Toll/interleukin-1 receptor) domain interactions. The four principal signaling adaptor proteins include MyD88, MAL, TRIF and TRAM, and the fifth protein SARM, involved in negative regulation of TLR pathways, is usually considered a part of the TIR domain-containing adaptor protein group

TLR2 up-regulates the activity of TIRAP by binding.
  Evidence (PMID 22664090; Mus musculus): To initiate the innate immune response, Toll-like receptors (TLRs) associate with cytoplasmic adaptor proteins through TIR (Toll/interleukin-1 receptor) domain interactions. The four principal signaling adaptor proteins include MyD88, MAL, TRIF and TRAM, and the fifth protein SARM, involved in negative regulation of TLR pathways, is usually considered a part of the TIR domain-containing adaptor protein group

TNF (Tumor necrosis factor) increases the expression of RIPK2 by transcriptional regulation (indirect).
  Evidence (PMID 18647246; Homo sapiens): NOD2, toll-like receptor 4 (TLR4) and the adapter protein receptor-interacting protein 2 (RIP2) are induced by tumor-necrosis factor-alpha (TNF-alpha) and interferon-gamma (IFN-gamma) in the bronchial epithelial cell line BEAS-2B.

TNF increases the expression of IL6 by transcriptional regulation (indirect).
  Evidence (PMID 32446778; Homo sapiens; doi: 10.1016/j.cytogfr.2020.05.003): Interleukin-6 (IL-6) deserves a more extensive discussion in view of its involvement in the coronavirus-induced cytokine storm. The production of this cytokine is increased by IL-1β and tumor necrosis factor (TNF- α)

TNF increases the expression of NOD2 by transcriptional regulation (indirect).
  Evidence (PMID 18647246; Homo sapiens): NOD2, toll-like receptor 4 (TLR4) and the adapter protein receptor-interacting protein 2 (RIP2) are induced by tumor-necrosis factor-alpha (TNF-alpha) and interferon-gamma (IFN-gamma) in the bronchial epithelial cell line BEAS-2B.

TNF up-regulates Inflammation (phenotype) (indirect).
  Evidence (PMID 18231581; Homo sapiens): Induction and over-production of proinflammatory cytokines and chemokines, such as IL-6, IL-8, TNF-a and INF-c, were considered to be main mediators in the pathogenesis of SARS

TNF up-regulates the activity of Inflammation (phenotype) (indirect).
  Evidence (PMID 23685857; Homo sapiens): Tumor necrosis factor α (TNF-α, also known as cachectin) is a strong pro-inflammatory cytokine which plays an important role in the immune system during inflammation, cell proliferation, differentiation and apoptosis

TNF up-regulates the activity of NfKb-p65/p50 (complex) (indirect).
  Evidence (PMID 8530143; Homo sapiens): Data from our laboratory demonstrate that the TNF signal transduction pathway-mediating NF-kappa B activation involves two phospholipases, a phosphatidylcholine-specific phospholipase C (PC-PLC) and an endosomal acidic sphingomyelinase (aSMase). The aSMase activation by TNF is secondary to the generation of 1,2-diacylglycerol (DAG) produced by a TNF-responsive PC-PLC. SMase and its product ceramide induce degradation of the NF-kappa B inhibitor I kappa B as well as NF-kappa B activation.

TNF up-regulates the activity of MAPK14 (indirect).
  Evidence (PMID 16813528; Homo sapiens): These observations suggest that tnf-alpha activates p38 map kinase during the inflammatory response at the injured growth plate, and tnf-alpha-p38 signaling seems to be required for marrow mesenchymal cell proliferation and migration at the growth plate injury site and in cell culture.

TNF up-regulates AKT (protein family) (indirect).
  Evidence (PMID 11287630; Homo sapiens): Tumor necrosis factor (tnf) inhibited insulin-promoted tyrosine phosphorylation of irs-1 and activated the akt/protein kinase b serine-threonine kinase, a downstream target for phosphatidylinositol 3-kinase

TNF up-regulates AKT1 (indirect).
  Evidence (PMID 11287630; Homo sapiens): Tumor necrosis factor (tnf) inhibited insulin-promoted tyrosine phosphorylation of irs-1 and activated the akt/protein kinase b serine-threonine kinase, a downstream target for phosphatidylinositol 3-kinase

IL1B (Interleukin-1 beta) increases the expression of IL6 by transcriptional regulation (indirect).
  Evidence (PMID 32446778; Homo sapiens; doi: 10.1016/j.cytogfr.2020.05.003): Interleukin-6 (IL-6) deserves a more extensive discussion in view of its involvement in the coronavirus-induced cytokine storm. The production of this cytokine is increased by IL-1β and tumor necrosis factor (TNF- α)

IL1B up-regulates the activity of STAT3 (indirect).
  Evidence (PMID 32454942; Homo sapiens, helper T-lymphocyte): IL-1β, an inflammatory cytokine primarily expressed in activated macrophages, monocytes, and microglia, significantly contributes to MS development. IL-1β promotes differentiation of T cells into Th17 cells via the STAT3 pathway and thereby promotes and aggravates the inflammatory environment in the CNS

IL1B up-regulates the activity of IL1R1 by binding.
  Evidence (PMID 24166242; Homo sapiens, macrophage): Pro-IL-1beta, mIL-1beta and mIL-beta all bind to IL-1RI, which recruits the IL-1 receptor accessory protein (IL-1RAcP) as a co-receptor.

IL1B up-regulates IL1R1 by binding.
  Evidence (PMID 9625767; Homo sapiens, skin): Il-1 binding to its receptor triggers a cascade of signaling events, including activation of the stress-activated mitogen-activated protein (map) kinases, c-jun nh2-terminal kinase (jnk) and p38 map kinase, as well as transcription factor nuclear factor kappab (nf-kappab).

CCL2 (C-C motif chemokine 2) up-regulates Inflammation (phenotype) (indirect).
  Evidence (PMID 32446778; Homo sapiens): In this scenario,the release by immune effector cells of large amounts of pro-in-flammatory cytokines (IFNα, IFNγ, IL-1β, IL-6, IL-12, IL-18, IL-33,TNFα, TGFβ) and chemokines (CXCL10, CXCL8, CXCL9, CCL2, CCL3,CCL5) precipitates and sustains the aberrant systemic inflammatory response.

IL1R1 (Interleukin-1 receptor type 1) up-regulates Inflammation (phenotype) (indirect).
  Evidence (PMID 21304099; Homo sapiens): The Il-1 family of ligands and receptors is primarily associated with acute and chronic inflammation.

IL1R1 up-regulates the activity of MYD88 by binding.
  Evidence (PMID 10217414; Homo sapiens, EL-4 cell): Interleukin-1 (il-1) stimulates the association of the il-1 receptor-associated protein kinase (irak) with the heterodimer of il-iri and il-iracp via the adapter protein myd88.

IL1R1 up-regulates the activity of IRAK1 (indirect).
  Evidence (PMID 14625308; Homo sapiens, HEK-293 cell): Formation of the signaling il-1 receptor complex results in the activation and hyperphosphorylation of irak-1.

IL1R1 up-regulates the activity of NfKb-p65/p50 (complex) (indirect).
  Evidence (PMID 9625767; Homo sapiens): Il-1 binding to its receptor triggers a cascade of signaling events, including activation of the stress-activated mitogen-activated protein (map) kinases, c-jun nh2-terminal kinase (jnk) and p38 map kinase, as well as transcription factor nuclear factor kappab (nf-kappab)

IL1R1 up-regulates the activity of JNK (protein family) by phosphorylation.
  Evidence (PMID 9625767; Homo sapiens, macrophage; inferred from 70% of family members): Il-1 binding to its receptor triggers a cascade of signaling events, including activation of the stress-activated mitogen-activated protein (map) kinases, c-jun nh2-terminal kinase (jnk) and p38 map kinase, as well as transcription factor nuclear factor kappab (nf-kappab

IL1R1 up-regulates the activity of MAPK8 by phosphorylation.
  Evidence (PMID 9625767; Homo sapiens, macrophage): Il-1 binding to its receptor triggers a cascade of signaling events, including activation of the stress-activated mitogen-activated protein (map) kinases, c-jun nh2-terminal kinase (jnk) and p38 map kinase, as well as transcription factor nuclear factor kappab (nf-kappab

NFKB1 increases the expression of BIRC3 by transcriptional regulation (indirect).
  Evidence (PMID 9733516; Homo sapiens): Thus, our data indicate that nf-kb controls the expression of traf1 and traf2 and c-iap1 and c-iap2

NFKB1 increases the expression of hsa-miR-146a (microRNA) by post transcriptional regulation.
  Evidence (PMID 23647548; Homo sapiens, MDA-MB-231 cell): These data suggest that TRAIL induces miR-146a expression in an NF-κB-dependent manner in MDA-MB-231 breast cancer cells.

NFKBIA (NF-kappa-B inhibitor alpha) down-regulates the activity of NfKb-p65/p50 (complex) by binding.
  Evidence (PMID 9914500; Homo sapiens): In nonstimulated cells, nf-kappab is present in the cytosol where it is complexed to its inhibitor ikappab however, we found that only one of the activities, namely the ikk1/2 complex, exists as a pre-assembled kinase-substrate complex in which the ikks are directly or indirectly associated with several nf-kappab-related and ikappab-related proteins: rela, relb, crel, p100, p105, ikappa balpha, ikappa bbeta and ikappa bepsilon.
  Evidence (PMID 1340770; Homo sapiens): Nf-kappa b is an inducible transcription factor comprised of a 50-kd (p50) and a 65-kd (p65) subunit. Induction of nf-kappa b activity, which is a critical event in many signal transduction pathways, involves release from a cytoplasmic inhibitory protein, i kappa b, followed by translocation of the active transcription factor complex into the nucleus. we demonstrate by in vitro and in vivo methods that the recently cloned i kappa b/mad-3 interacts with both the p50 and p65 subunits of nf-kappa b

NFKBIA down-regulates the activity of NFKB1 by binding; target in NfKb-p65/p50.
  Evidence (PMID 1340770; Homo sapiens): Nf-kappa b is an inducible transcription factor comprised of a 50-kd (p50) and a 65-kd (p65) subunit. Induction of nf-kappa b activity, which is a critical event in many signal transduction pathways, involves release from a cytoplasmic inhibitory protein, i kappa b, followed by translocation of the active transcription factor complex into the nucleus. we demonstrate by in vitro and in vivo methods that the recently cloned i kappa b/mad-3 interacts with both the p50 and p65 subunits of nf-kappa b

IL6ST (Interleukin-6 receptor subunit beta) up-regulates the activity of IL6ST by phosphorylation at Ser661 (NVPDPSKsHIAQWSP), Ser659 (WPNVPDPsKSHIAQW).
  Evidence (PMID 8511589; in vitro): The biological functions of interleukin-6 (IL-6) are mediated through a signal-transducing component of the IL-6 receptor, gp130, which is associated with the ligand-occupied IL-6 receptor (IL-6R) protein. Binding of IL-6 to IL-6R induced disulfide-linked homodimerization of gp130. Tyrosine kinase activity was associated with dimerized but not monomeric gp130 protein. Substitution of serine for proline residues 656 and 658 in the cytoplasmic motif abolished tyrosine kinase activation and cellular responses but not homodimerization of gp130.

IL6ST up-regulates JAK1 by binding.
  Evidence (PMID 24710148; Homo sapiens): The binding of lif to the lifr induces its heterodimerization with gp130. The formation of this complex results in the activation of the receptor-associated janus kinases (jaks), in the phosphorylation of receptor docking sites, and finally in the recruitment of src homology-2 (sh2) domain containing proteins such as stat3 (signal transducer and activator of transcription 3).

IL6ST up-regulates JAK1.
  Evidence (PMID 23663276; Homo sapiens, muscle, skeletal muscle): Il-6 family members typically signal through the common gp130 receptor, with the janus kinase/signal transducer and activator of transcription (jak/stat) pathway being the major intracellular mediator of their effects.

MAP2K4 (Dual specificity mitogen-activated protein kinase kinase 4) up-regulates the activity of JNK (protein family) by phosphorylation.
  Evidence (PMID 11062067; Homo sapiens): Here we report that mkk4 shows a striking preference for the tyrosine residue (tyr-185), and mkk7 a striking preference for the threonine residue (thr-183) in three sapk1/jnk1 isoforms tested (jnk1 alpha 1, jnk2 alpha 2 and jnk3 alpha 1).
  Evidence (PMID 21561061; Homo sapiens, HuH-7 cell): Activation of JNK pathway components in 3b-expressing cells was assessed by analyzing levels of active phosphorylated formsof JNK and its upstream kinase MEK4. An enhanced phosphor-ylation of JNK and MEK4 was observed in cells expressing 3b ascompared to control cells expressing GFP
  Evidence (PMID 8974401; Homo sapiens, COS-7 cell): A MAP kinase kinase kinase (MAPKKK), termed ASK1, was identified that activated two different subgroups of MAP kinase kinases (MAPKK), SEK1 (or MKK4) and MKK3/MAPKK6 (or MKK6), which in turn activated stress-activated protein kinase (SAPK, also known as JNK; c-Jun amino-terminal kinase) and p38 subgroups of MAP kinases, respectively.

MAP2K4 up-regulates the activity of MAPK14 by phosphorylation at Thr180 (RHTDDEMtGYVATRW).
  Evidence (PMID 7839144; Homo sapiens): Two human MAP kinase kinases (MKK3 and MKK4) were cloned that phosphorylate and activate p38 MAP kinase.
  Evidence (PMID 7535770; Homo sapiens): Recently, two MAP kinase kinases (MKK3 and MKK4) that activate p38 MAP kinase have been identified. The mechanism of p38 activation is mediated by dual phosphorylation on Thr-180 and Tyr-182

MAP2K4 up-regulates the activity of p38 (protein family) by phosphorylation.
  Evidence (PMID 7839144; Chlorocebus aethiops, COS-7 cell): Two human MAP kinase kinases (MKK3 and MKK4) were cloned that phosphorylate and activate p38 MAP kinase.

MAP2K4 up-regulates the activity of JUN by phosphorylation.
  Evidence (PMID 10527909; Homo sapiens): SEK1 phosphorylates and activates both p38 and c-Jun NH(2)-terminal kinase (JNK), whereas MKK3 and MKK6 selectively phosphorylate and activate p38.

MAP2K4 up-regulates the activity of MAP2K4 by phosphorylation at Thr261 (LVDSIAKtRDAGCRP), Ser257 (ISGQLVDsIAKTRDA).
  Evidence (PMID 9162092; in vitro): Ser221 and, to a lesser extent, Thr225 in MKK4 as necessary sites for basal and MEKK-induced autophosphorylation and activation of MKK4.

MAP2K4 up-regulates the activity of MAPK8 by phosphorylation at Tyr185 (TSFMMTPyVVTRYYR), Thr183 (AGTSFMMtPYVVTRY).
  Evidence (PMID 11062067; in vitro): Stress-activated protein kinase 1 (SAPK1), also called c-Jun N-terminal kinase (JNK), becomes activated in vivo in response to pro-inflammatory cytokines or cellular stresses. Its full activation requires the phosphorylation of a threonine and a tyrosine residue in a Thr-Pro-Tyr motif, which can be catalysed by the protein kinases mitogen-activated protein kinase kinase (MKK)4 and MKK7. Here we report that MKK4 shows a striking preference for the tyrosine residue (Tyr-185), and MKK7 a striking preference for the threonine residue (Thr-183) in three SAPK1/JNK1 isoforms tested (JNK1 alpha 1, JNK2 alpha 2 and JNK3 alpha 1).
  Evidence (PMID 9724739; Homo sapiens, HEK-293 cell): MKK4/7, in turn, phosphorylates JNK on residues 183 and 185 (17 –20). Activated JNK phosphorylates its substrates, c-Jun, ATF2, ELK1, and p53

MAP2K3 (Dual specificity mitogen-activated protein kinase kinase 3) up-regulates the activity of MAPK14 by phosphorylation at Tyr182 (TDDEMTGyVATRWYR), Thr180 (RHTDDEMtGYVATRW).
  Evidence (PMID 8622669; Homo sapiens): Mkk3 is a protein kinase that phosphorylates and activates p38 map kinase but does not phosphorylate the related jnk or erk map kinases.
  Evidence (PMID 7839144; Chlorocebus aethiops): Two human MAP kinase kinases (MKK3 and MKK4) were cloned that phosphorylate and activate p38 MAP kinase.
  Evidence (PMID 8622669; Homo sapiens): Mkk3 is a protein kinase that phosphorylates and activates p38 map kinase but does not phosphorylate the related jnk or erk map kinases. MKK3 is therefore a specific activator of p38 MAP kinase that is independent of the JNK and ERK signaling pathways.
  Evidence (PMID 7535770; Homo sapiens, neutrophil, macrophage, monocyte): Recently, two map kinase kinases (mkk3 and mkk4) that activate p38 map kinase have been identified. the mechanism of p38 activation is mediated by dual phosphorylation on thr-180 and tyr-182.

MAP2K3 up-regulates the activity of p38 (protein family) by phosphorylation.
  Evidence (PMID 7839144; Chlorocebus aethiops, COS-7 cell): Two human MAP kinase kinases (MKK3 and MKK4) were cloned that phosphorylate and activate p38 MAP kinase.

MAP2K6 (Dual specificity mitogen-activated protein kinase kinase 6) up-regulates the activity of MAPK14 by phosphorylation at Tyr182 (TDDEMTGyVATRWYR), Thr180 (RHTDDEMtGYVATRW).
  Evidence (PMID 8974401; Homo sapiens, COS-7 cell): A MAP kinase kinase kinase (MAPKKK), termed ASK1, was identified that activated two different subgroups of MAP kinase kinases (MAPKK), SEK1 (or MKK4) and MKK3/MAPKK6 (or MKK6), which in turn activated stress-activated protein kinase (SAPK, also known as JNK; c-Jun amino-terminal kinase) and p38 subgroups of MAP kinases, respectively.
  Evidence (PMID 8622669; Chlorocebus aethiops): These data indicate that mkk6 phosphorylates p38 map kinase on thr-180 and tyr-182, the sites of phosphorylation that activate p38 map kinase
  Evidence (PMID 10480932; Homo sapiens): We have found that p38 mitogen-activated protein kinase, and its direct activator MKK6 are rapidly activated in response to TGF-beta.
  Evidence (PMID 20551513; Homo sapiens): Expression of a constitutively active mutant of MKK6 (MKK6-glu) (39), but not a kinase-inactive mutant of MKK6 (MKK6-K82A) (39), strongly promoted human MSC differentiation to osteoblasts as shown by increased ALP activity and extracellular matrix mineralization (Figure 4E). Furthermore, MKK6-glu–expressing osteoblasts were treated with inhibitors of p38, JNK, and MEK (Figure 4F). Only treatment with the p38 inhibitor SB203580 blocked the effects of MKK6-glu.

MAP2K6 up-regulates the activity of p38 (protein family).
  Evidence (PMID 9430721; Chlorocebus aethiops): The p38 MAP kinase kinase MKK6 is identified as a common activator of p38 alpha, p38 beta 2, and p38 gamma MAP kinase isoforms
  Evidence (PMID 10480932; Homo sapiens): P38 mitogen-activated protein kinase, and its direct activator MKK6 are rapidly activated in response to TGF-beta.

MAP2K6 up-regulates the activity of MAP2K6 by phosphorylation.
  Evidence (PMID 10347227; Homo sapiens, HEK-293 cell): However, the autocatalytic activities of both mkk6 and mkk7 were enhanced by their coexpression with either mekk3 or mekk2.

NOTCH2 (Neurogenic locus notch homolog protein 2) down-regulates the activity of TRAF6 by binding.
  Evidence (PMID 31699119; Homo sapiens, nasopharyngeal carcinoma cell line): NOTCH2 attenuated the TRAF6-AKT signaling axis via an interaction between the NOTCH2 intracellular domain (N2ICD) and TRAF6, which inhibited epithelial-mesenchymal transition (EMT) and eventually suppressed NPC metastasis.

NOTCH2 increases the expression of NfKb-p65/p50 (complex) by transcriptional regulation (indirect).
  Evidence (PMID 31801970; Homo sapiens, PANC-1 cell): The interaction of Notch2 and MDK was observed in vitro, with the treatment of Notch2–positive PDAC cells with soluble MDK resulting in Notch2 activation and linked to upregulation of Notch downstream targets (Hes-1 and NF-kB/RelA)

BIRC3 (Baculoviral IAP repeat-containing protein 3) up-regulates the activity of RIPK2 by polyubiquitination.
  Evidence (PMID 21931591; Homo sapiens, HEK-293 cell): CIAP1/2 are direct E3 ligases conjugating diverse types of ubiquitin chains to receptor interacting proteins kinases 1 to 4 (RIP1-4).Together, our results demonstrate that depleting cIAP1/2 inhibits RIP1-4 mediated NF-kB activation without affecting RIP auto-phosphorylation.

BIRC3 down-regulates the activity of BIRC3 by ubiquitination.
  Evidence (PMID 14960576; Homo sapiens, HeLa cell): Ciap1 and ciap2 undergo autoubiquitination and degradation upon binding to the iap antagonist second mitochondrial activator of caspases (smac)/direct iap-binding protein with low pi (diablo), which is released from the mitochondria.

IRF3 (Interferon regulatory factor 3) increases the expression of IL6 by transcriptional regulation.
  Evidence (PMID 27337441; Mus musculus, macrophage): Recent reports show that in mice the microbiome, comprising commensal microorganisms that colonize body surfaces, promotes a partial and low-grade M1-like phenotype in macrophages throughout the body, including those in lymphoid organs (119, 120). This M1-like priming of macrophages induces chromatin remodeling with increased H3K4me3 marks at Ifnb, Il6, and Tnf promoters, which is associated with increased binding of NF-κB p65, IRF3, and Pol II upon cell stimulation

IRF4 (Interferon regulatory factor 4) down-regulates the activity of RIPK2 by binding.
  Evidence (PMID 24670424; Homo sapiens, HEK-293T cell): These studies demonstrate that inhibition of RICK (RIPK2) polyubiquitination by IRF4 involves polyubiquitination of the kinase domain of RICK and this inhibition is facilitated by binding of IRF4 to the kinase and/or intermediate domains of RICK.

TAB1 (TGF-beta-activated kinase 1 and MAP3K7-binding protein 1) up-regulates JNK (protein family) by binding.
  Evidence (PMID 25290089; Homo sapiens): The irak1/traf6 complex can also activate jnk and p38 signalling through assembly of a catalytically active tab2-tab3-tak1 complex.

TAB1 up-regulates the activity of MAPK14 by binding.
  Evidence (PMID 16407200; Rattus norvegicus, cardiomyocyte cell line): In contrast to MKK3-induced p38 kinase downstream effects, TAB-1-induced p38 kinase activation does not induce expression of pro-inflammatory genes, cardiac marker gene expression, or changes in cellular morphology. Rather, TAB-1 binds to p38 and prevents p38 nuclear localization.
  Evidence (PMID 11847341; Homo sapiens): Here, we report an unexpected activation mechanism for p38alpha MAPK that does not involve the prototypic kinase cascade. Rather it depends on interaction of p38alpha with TAB1 [transforming growth factor-beta-activated protein kinase 1 (TAK1)-binding protein 1] leading to autophosphorylation and activation of p38alpha.

TAB1 up-regulates p38 (protein family) by binding.
  Evidence (PMID 25290089; Homo sapiens): The irak1/traf6 complex can also activate jnk and p38 signalling through assembly of a catalytically active tab2-tab3-tak1 complex.

TAB1 up-regulates the activity of MAP3K7 by binding.
  Evidence (PMID 17299140; Homo sapiens): The yeast two-hybrid system has now revealed two human proteins, termed tab1 and tab2 (for tak1 binding protein), that interact with tak1. Overproduction of tab1 enhanced activity of the plasminogen activator inhibitor 1 gene promoter, which is regulated by tgf-beta, and increased the kinase activity of tak1. Tab1 activates the kinase activity of tak1 by directly binding to its catalytic domain. Tab1 overexpression increase the kinase activity of tak1 in mammalian cells.
  Evidence (PMID 8638164; Homo sapiens): The yeast two-hybrid system has now revealed two human proteins, termed tab1 and tab2 (for tak1 binding protein), that interact with tak1. Overproduction of tab1 enhanced activity of the plasminogen activator inhibitor 1 gene promoter, which is regulated by tgf-beta, and increased the kinase activity of tak1. Tab1 activates the kinase activity of tak1 by directly binding to its catalytic domain. Tab1 overexpression increase the kinase activity of tak1 in mammalian cells.

ATG16L1 down-regulates the activity of RIPK2 by binding.
  Evidence (PMID 33935757; Homo sapiens, epithelial stem cell): In human monocyte-derived dendritic cells, NOD2 activation by MDP induced physical interaction between ATG16L1 and RIPK2 and negatively regulated NF-κB activation. It is important to note that ATG16L1 acts synergistically with IRF4 to inhibit RIPK2 polyubiquitination.

PELI3 (E3 ubiquitin-protein ligase pellino homolog 3) up-regulates the activity of RIPK2 by ubiquitination.
  Evidence (PMID 23892723; Homo sapiens, intestinal epithelial cell): Pellino3 directly bound to the kinase RIP2 and catalyzed its ubiquitination

PELI3 up-regulates IRAK1 by ubiquitination.
  Evidence (PMID 17997719; Homo sapiens): These studies suggest that pellino isoforms may be the e3 ubiquitin ligases that mediate the il-1-stimulated formation of k63-pub-irak1 in cells, which may contribute to the activation of ikkbeta and the transcription factor nf-kappab, as well as other pathways dependent on irak1/4.

PELI3 up-regulates JUN (indirect).
  Evidence (PMID 12874243; Homo sapiens): Pellino3 leads to activation of c-jun and elk-1, but not nf-kappab

Genes: AIFM2, AKT1, AKT2, AKT3, ATG12, ATG16L1, ATG5, BIRC3, CASP1, CCL2, CHUK, CLIP1, CREB1, EP300, FOXO1, FOXO3, FOXO4, FOXO6, GSK3B, IFNG, IKBKB, IKBKG, IL1B, IL1R1, IL6, IL6R, IL6ST, IRAK1, IRF3, IRF4, ITCH, JAK1, JUN, MAP2K3, MAP2K4, MAP2K6, MAP2K7, MAP3K7, MAPK10, MAPK11, MAPK12, MAPK13, MAPK14, MAPK3, MAPK8, MAPK9, MYD88, NFKB1, NFKBIA, NLRP3, NOD2, NOS2, NOTCH2, PELI3, PRKACA, PRKACB, PRKACG, PYCARD, RBCK1, RELA, RIPK2, RNF31, RPS6KA5, SLC15A1, SLC15A4, SMAD2, SMAD3, STAT3, TAB1, TAB2, TBK1, TGFBR1, TICAM1, TICAM2, TIRAP, TLR2, TLR4, TNF, TP53, TRAF6, TRIP6, XIAP, ZNRF4